periplasmic copper chaperone A
KEGG ortholog K09796
Symbol: pccA

Functional classification
* KEGG Orthology (KO) > Brite Hierarchies > Protein families: genetic information processing > Chaperones and folding catalysts
* Chaperones and folding catalysts > Other chaperones and cochaperones > Others

Genes in model organisms
* Pseudomonas aeruginosa PAO1: PA3785

Cross-references
* COG: COG2847

References
* Trasnea PI et al. Cooperation between two periplasmic copper chaperones is required for full activity of the cbb3 -type cytochrome c oxidase and copper homeostasis in Rhodobacter capsulatus. Mol Microbiol 100:345-61 (2016) doi:10.1111/mmi.13321
